Compound: Tangeretin
KEGG compound C10190
Also called: 5,6,7,8,4'-Pentamethoxyflavone

Properties
  Formula: C20H20O7
  Exact mass: 372.1209
  Mol weight: 372.37

Classification
  Lipids > PK  Polyketides > PK12 Flavonoids > PK1211 Flavones and Flavonols
  Phytochemical compounds > Flavonoids > Flavonoids > Flavones

Cross-references
  CAS: 481-53-8
  PubChem: 12376
  ChEBI: 9400
  LIPIDMAPS: LMPK12111443
  KNApSAcK: C00001105
  NIKKAJI: J12.348J
